MNXR150254: R08419

Reaction: sparteine = cadaverine
Not balanced or not checked.

The same reaction in each source database:
- KEGG R08419: Cadaverine <=> (-)-Sparteine
- ModelSEED rxn12069 (R08419): Cadaverine = Sparteine
